EC 3.1.1.52: phosphatidylinositol deacylase (BRENDA)
Reaction: 1-phosphatidyl-D-myo-inositol + H2O = 1-acylglycerophosphoinositol + a carboxylate
Class: Hydrolases > Acting on ester bonds > Carboxylic-ester hydrolases
Synonyms: phosphatidylinositol phospholipase A2, phospholipase A2, phosphatidylinositol, cPLA2alpha, group IVA cytosolic phospholipase A2alpha
KEGG pathways: Glycerophospholipid metabolism

Gray, N.C.C.; Strickland, K.P. The purification and characterization of a phospholipase A2 activity from the 106000 x g pellet (microsomal fraction) of bovine brain acting on phosphatidylinositol (1981), Can. J. Biochem., 60, 108-117.
Organisms: Bos taurus
Substrates and products: 1-acyl-2-oleoyl-sn-glycerol-3-phosphoinositol + H2O -> 1-acylglycerophosphoinositol + oleic acid
Metals and ions: Ca2+ (activates)
Activators (+): octyl glucoside (stimulation); Triton X-100 (stimulation)
Inhibitors (-): cetyltrimethylammonium bromide; Mg2+; Mn2+; Zn2+
KM: 0.52 mM for 1-acyl-2-oleoyl-sn-glycerol-3-phosphoinositol
Specific activity: 0.742 µmol/min/mg
Localisation: microsome
Source tissue: brain
Subunits: x * 18521, amino acid analysis, x * 18300, SDS-PAGE
Molecular weight: 18300 Da (x * 18521, amino acid analysis, x * 18300, SDS-PAGE); 18520 Da (amino acid analysis); 18521 Da (x * 18521, amino acid analysis, x * 18300, SDS-PAGE)
pH optimum: 7.4
pH range: 6-8
Thermal stability: 70 °C (stable up to)
Stability: glycerol, asolecithin, 2-mecaptoethanol stabilize

Gray, N.C.C.; Strickland, K.P. On the specificity of a phospholipase A2 purified from the 106,000 X g pellet of bovine brain (1982), Lipids, 17, 91-96.
Organisms: Bos taurus
Substrates and products: 1-acyl-2-arachidonoyl-sn-glycerol-3-phosphoinositol + H2O -> 1-acylglycerophosphoinositol + arachidonic acid; 1-acyl-2-oleoyl-sn-glycerol 3-phosphate + H2O -> 1-acylglycerol 3-phosphate + oleic acid (32.6% of 1-acyl-2-oleoyl-sn-glycerol-3-phosphorylinositol); 1-acyl-2-oleoyl-sn-glycerol-3-phosphocholine + H2O -> 1-acylglycerol-3-phosphorylcholine + oleic acid (62.5% of 1-acyl-2-oleoyl-sn-glycerol-3-phosphorylinositol); 1-acyl-2-oleoyl-sn-glycerol-3-phosphoinositol + H2O -> 1-acylglycerophosphoinositol + oleic acid; 1-acyl-2-oleoyl-sn-glycerol-3-phosphorylethanolamine + H2O -> 1-acylglycerol-3-phosphorylethanolamine + oleic acid (25.1% of 1-acyl-2-oleoyl-sn-glycerol-3-phosphorylinositol); 1-acyl-2-oleoyl-sn-glycerol-3-phosphorylserine + H2O -> 1-acylglycerol-3-phosphorylserine + oleic acid (21.51% of 1-acyl-2-oleoyl-sn-glycerol-3-phosphorylinositol); 1-acyl-2-palmitoyl-sn-glycerol-3-phosphoinositol + H2O -> 1-acylglycerophosphoinositol + palmitic acid; 1-acyl-2-stearoyl-sn-glycerol-3-phosphoinositol + H2O -> 1-acylglycerophosphoinositol + stearic acid
Localisation: microsome

Shibata, Y.; Abiko, Y.; Takiguchi, H. Phospholipase A2 in macrophage plasma membrane releases arachidonic acid from phosphatidylinositol (1988), Biochim. Biophys. Acta, 971, 121-126.
Organisms: Cavia porcellus
Natural substrates and products: 1-acyl-2-arachidonoyl-sn-glycerol-3-phosphoinositol + H2O -> ? (release of arachidonic acid for subsequent metabolic activity in macrophages)
Substrates and products: 1-acyl-2-arachidonoyl-sn-glycerol-3-phosphoinositol + H2O -> 1-acylglycerophosphoinositol + arachidonic acid
Metals and ions: Ca2+ (activates)
Inhibitors (-): EDTA
Localisation: plasma membrane
Source tissue: macrophage

Hong, S.L.; Deykin, D. The activation of phosphatidylinositol-hydrolyzing phospholipase A2 during prostaglandin synthesis in transformed mouse BALB/3T3 cells (1981), J. Biol. Chem., 256, 5215-5219.
Organisms: Mus musculus
Source tissue: BALB/3T3 cell

Tucker, D.E.; Ghosh, M.; Ghomashchi, F.; Loper, R.; Suram, S.; St John, B.; Girotti, M.; Bollinger, J.G.; Gelb, M.H.; Leslie, C.C. Role of phosphorylation and basic residues in the catalytic domain of cytosolic phospholipase A2alpha in regulating interfacial kinetics and binding and cellular function (2009), J. Biol. Chem., 284, 9596-9611.
Organisms: Mus musculus
Protein: wild-type or homozygous knockout mice
Substrates and products: 1-palmitoyl-2-arachidonyl-sn-glycero-3-phosphocholine + H2O -> arachidonic acid + 1-palmitoyl-sn-glycero-3-phosphocholine (2 min, 37°C (pre-warmed), in presence of 0.5 mg/ml bovine serum albumin and various concentrations of calcium; product: quantification of release of radio-labelled arachidonic acid)
Metals and ions: Ca2+ (50% of maximal activation at 0.7 +/-0.1 microM (independent of presence of 10 mol% phosphatidylinositol 4,5-biphosphate), 12% less activity in absence of calcium)
Activators (+): phorbol myristate acetate (PMA, 100 nM to cells induces translocation (maximum after 15 min) of enzyme to the Golgi apparatus and release of 4-5% of cell-associated arachidonic acid within 80 min, effect impaired by PKC inhibition and block of protein synthesis); serum (10% mouse serum to cells induces immediate translocation (within 60 seconds) of enzyme to the Golgi apparatus and release of 20% of cell-associated arachidonic acid within 80 min, effect depends on ERK and p38/MAPK pathway activation and calcium binding, effect is impaired by block of protein synthesis)
Specific activity: 5fold increase in specific activity of activated platelet-derived wild-type and phosphorylated forms in presence of 10 mol% phosphatidylinositol 4,5-biphosphate; 0.21 µmol/min/mg (mutant K271N/K273N/K274N, from activated platelets); 0.23 µmol/min/mg (wild-type, from activated platelets); 0.26 µmol/min/mg (phoshorylated at residue S515, from activated platelets); 0.38 µmol/min/mg (phoshorylated at residue S505, from activated platelets); 0.39 µmol/min/mg (mutant K488N/K543N/K544N, from activated platelets, in presence of 10 mol% phosphatidylinositol 4,5-biphosphate); 0.4 µmol/min/mg (mutant K488N/K543N/K544N, from activated platelets); 0.405 µmol/min/mg (phosphorylated at residues S505 and S727, from activated platelets); 0.68 µmol/min/mg (mutant K271N/K273N/K274N, from activated platelets, in presence of 10 mol% phosphatidylinositol 4,5-biphosphate); 0.866 µmol/min/mg (phoshorylated at residue S515, from activated platelets, in presence of 10 mol% phosphatidylinositol 4,5-biphosphate); 1.03 µmol/min/mg (wild-type, from activated platelets, in presence of 10 mol% phosphatidylinositol 4,5-biphosphate); 1.45 µmol/min/mg (phoshorylated at residue S505, from activated platelets, in presence of 10 mol% phosphatidylinositol 4,5-biphosphate)
Localisation: Golgi apparatus (transient serum-induced translocation of EGFP-tagged enzyme (7%) in parallel to sharp increase in intracellular calcium (within initial 60 seconds), stable binding dependent on influx of extracellular calcium induced here by phorbol myristate acetate)
Source tissue: blood platelet (activated); lung fibroblast (isolated from wild-type or knockout mice, subsequently SV40 transformed)
Post-translational modification: phosphoprotein (phosphorylation at S505 increases activity 2fold, phosphorylation state not influenced by serum or phorbol myristate acetate, no impact on calcium-mediated membrane binding, constitutively phosphorylated at S505 in immortalized cells (SV40 transformed))
Variants: K271N/K273N/K274N (wild-type activity, half the wild-type increase in activity in presence of phosphatidylinositol 4,5-biphosphate); K43N (impaired release of arachidonic acid in response to serum and phorbol myristate acetate, no translocation to Golgi apparatus in response to serum, C2-domain mutant, calcium and membrane binding); K488N/K543N/K544N (2fold increased specific activity (independent of phosphatidylinositol 4,5-biphosphate), 78% reduced release of arachidonic acid and increased Golgi-binding in response to serum, PIP2-binding site triple mutant); K541N/K543N/K544N (2fold increased specific activity (independent of phosphatidylinositol 4,5-biphosphate)); S505A (38% reduced release of arachidonic acid and prolonged accumulation at Golgi apparatus in response to serum and 30% reduced release of arachidonic acid in response to phorbol myristate acetate, phosphorylation site mutant); S505A/S727A (30% reduced release of arachidonic acid in response to phorbol myristate acetate and 50% in response to serum which is further reduced by ERK inhibition, prolonged accumulation at Golgi apparatus in response to serum, phosphorylation site double mutant); S505A/S727A/S515A (similar response to serum as double mutant S505A/S727A, phosphorylation site triple mutant); S515A (phosphorylation site mutant); S727A (similar release of arachidonic acid in response to serum like wild-type enzyme, phosphorylation site mutant)
Cloning: together with EGFP cDNA in AdEasy vector or together with monomeric EYFP or ECFP cDNA in pVQAd5CMVK-NpA shuttle plasmid for adenovirus-mediated infection of lung fibroblasts
Purification: following expression with C-terminal hexa-His-tag, dephosphorylation with potato acid phosphatase
Names used: cPLA2alpha; group IVA cytosolic phospholipase A2alpha